1,5-bis(2-bromophenyl)penta-1,4-dien-3-one
Homo sapiens, Comparative Toxicogenomics Database, MeSH C550703

1,5-bis(2-bromophenyl)penta-1,4-dien-3-one affects the localization of protein:
- ELAVL1 (PMID 20606309)

1,5-bis(2-bromophenyl)penta-1,4-dien-3-one results in decreased stability of mRNA:
- PTGS2 (PMID 20606309)

Interactions in context:
- 1,5-bis(2-bromophenyl)penta-1,4-dien-3-one inhibits the reaction [Tetradecanoylphorbol Acetate results in increased expression of PTGS2 mRNA] (PMID 20606309)
- 1,5-bis(2-bromophenyl)penta-1,4-dien-3-one inhibits the reaction [Tetradecanoylphorbol Acetate results in increased expression of PTGS2 protein] (PMID 20606309)
